EC 2.7.1.30: glycerol kinase (BRENDA) (part 2 of 5)
Reaction: ATP + glycerol = ADP + sn-glycerol 3-phosphate
Variants in Homo sapiens: E398D (naturally occurring mutation in patients with glyceroluria, causes a strong decrease in enzyme activity) [Sjarif 2004]; L61P (naturally occurring mutation in patients with glyceroluria, causes an 5-10-fold increased Km for glycerol) [Sjarif 2004]; a naturally occuring mutation in intron 3 causes the insertion of an additional exon [Sjarif 2004]; G280A (naturally occurring mutation in a patient with glyceroluria, causes a strong decrease in enzyme activity, mutation affects a highly conserved amino acid in the ATP-binding domain) [Wibmer 2005]; C256R (site-directed mutagenesis, mutation Gyk766AtoG, inactive mutant) [Miao 2019]; M428T (site-directed mutagenesis, mutation Gyk1283TtoC, inactive mutant) [Miao 2019]; NR4A11-250, NR4A11-375, NR4A1251-375, NR4A1251-598, and NR4A1376-598 proteins are obtained from whole-cell lysates of HEK293 cells transfected with the corresponding vectors. Selected Gyk isoform b-targeting small interfering RNA (siRNA)1555 oligonucleotides. Gyk inhibits the effects of NR4A1 on hepatic gluconeogenesis in diabetic mice [Miao 2019]; silencing using short hairpin RNA (shRNA) vectors against the GK5 genes shGK5-1 and shGK5-2. shGK5-1 and -2 significantly inhibit GK5 expressions. Morphological examination shows that GK5 knockdown reduces the number of PC9R cells transfected with shGK5 compared to those transfected with negative control shRNA for 24 h and then treated with 0.001 mM gefitinib for 72 h. The CCK8 assays reveals that transfection of PC9R cells with either shGK5-1 or -2 enhances gefitinib-induced apoptosis. GK5 knockdown induces PC9R cell apoptosis and cell cycle arrest in the presence of gefitinib [Zhou 2019]
pH optimum in Homo sapiens: 7.2 (assay at) [Miao 2019]
Temperature optimum in Homo sapiens: 37 °C (assay at) [Miao 2019]
Thermal stability in Homo sapiens: 60 °C (in presence of 10 mM glycerol and 1 mM EDTA almost all glycerol kinases can be heated for prolonged periods) [Thorner 1973a]; 70 °C [Thorner 1973a]
Cloning in Homo sapiens: both isoforms expressed in COS-7 cells [Ohira 2005]; expressed in H4IIE cell rat hepatoma cells [Sriram 2010]; gene gyk, recombinant expression of Myc-tagged enzyme Gyk in transfected C57BL/6 mice, CHO and HepG2 cells are cotransfected with pEGFP-NR4A1 and pDsRed-Gyk expression vectors, Interaction analysis of NR4A1 and Gyk isozyme b via yeast 2-hybrid system. Recombinant expression of GST-tagged Gyk in Escherichia coli [Miao 2019]; transfection of the enzyme in to adenocarcinma cell lines PC-9 and H1975 using a lentiviral vector (Lv105), quantitative RT-PCR enzyme expression analysis [Zhou 2019]
Purification in Homo sapiens: recombinant GST-tagged Gyk from Escherichia coli by glutathione affinity chromatography [Miao 2019]
Application in Homo sapiens: drug development (glycerol kinase 5 (GK5) is a potential therapeutic target for treatment of NSCLC with resistance to EGFR tyrosine kinase inhibitors) [Zhou 2019]
Names used in Homo sapiens: two alternatively spliced forms, one with a 87 bp insertion corresponding to exon 18 (GK+EX18), and one without insertion (GK-EX18) [Ohira 2005]; glycerol kinase [Walmsley 2008]; GYK [Miao 2019]; GK5 [Zhou 2019]; glycerol kinase 5 [Zhou 2019]

Protein in Trypanosoma brucei gambiense: gk (D3KVM3) [Balogun 2010, Balogun 2014, Balogun 2017]; studied in [Balogun 2013]
Reaction and mechanism in Trypanosoma brucei gambiense: ATP + glycerol = ADP + sn-glycerol 3-phosphate (the structure of the TGK-pNPP complex, and structure-guided mutagenesis implicate that enzyme residue T276 is important for the catalysis. The enzyme is a bifunctional kinase/phosphatase. Proposed catalytic mechanism for the phosphatase activity of TbgGK) [Balogun 2017]
Natural substrates and products in Trypanosoma brucei gambiense: ADP + sn-glycerol 3-phosphate <=> ATP + glycerol [Balogun 2013, Balogun 2014]; ATP + glycerol <=> ADP + sn-glycerol 3-phosphate [Balogun 2013, Balogun 2014]; ATP + glycerol -> ADP + sn-glycerol 3-phosphate [Balogun 2017]
Substrates and products in Trypanosoma brucei gambiense: ADP + sn-glycerol 3-phosphate <=> ATP + glycerol [Balogun 2010]; in addition to its widely known and expected phosphotransferase (class II) activity, TbgGK can efficiently facilitate the hydrolytic cleavage of phosphoric anhydride bonds (a class III property). 4-Nitrophenylphosphate (pNPP) dephosphorylation is TbgGK-mediated, LC-MS analysis of the TbgGK-catalyzed dephosphorylation of its physiological substrate [Balogun 2017]
Metals and ions in Trypanosoma brucei gambiense: Mg2+ (required) [Balogun 2017]
Inhibitors (-) in Trypanosoma brucei gambiense: ADP (competitive inhibition of the phosphatase activity) [Balogun 2017]; sn-glycerol 3-phosphate (shows both competitive and non-competitive mixed-type inhibition) [Balogun 2017]
KM in Trypanosoma brucei gambiense: 0.9 mM for ADP (at pH 6.8 and 37°C) [Balogun 2013]; 5.54 mM for sn-glycerol 3-phosphate (at pH 6.8 and 37°C) [Balogun 2013]; classical Michaelis-Menten kinetic pattern for the phosphatase reaction [Balogun 2017]
Specific activity in Trypanosoma brucei gambiense: 0.4 µmol/min/mg (lysate, at pH 6.8 and 37°C) [Balogun 2013]; 32 µmol/min/mg (after 76fold purification, at pH 6.8 and 37°C) [Balogun 2013]
Function in Trypanosoma brucei gambiense: physiological function (the enzyme is essential for energy metabolism) [Balogun 2010]; evolution (although there are two African human pathogenic Trypanosoma subspecies: Trypanosoma brucei gambiense (Tbg) and Trypanosoma brucei rhodesiense (Tbr), it is reported in that the amino acid sequences of their GKs are exactly identical. Hence, TbgGK represents the glycerol kinase of both subspecies) [Balogun 2017]; the enzyme uses a common catalytic site for both activities, phosphatase and kinase [Balogun 2017]
Localisation in Trypanosoma brucei gambiense: glycosome [Balogun 2010]
Variants in Trypanosoma brucei gambiense: D20A (about 95% activity compared to the wild type enzyme) [Balogun 2014]; E478A (about 25% activity compared to the wild type enzyme) [Balogun 2014]; M1A (about 90% activity compared to the wild type enzyme) [Balogun 2014]; R22A (about 60% activity compared to the wild type enzyme) [Balogun 2014]; R24A (about 30% activity compared to the wild type enzyme) [Balogun 2014]; R477A (inactive) [Balogun 2014]; T11V (inactive) [Balogun 2014]; T12V (less than 5% activity compared to the wild type enzyme) [Balogun 2014]; T273V (about 80% activity compared to the wild type enzyme) [Balogun 2014]; T276V (inactive) [Balogun 2014]; Y3F (about 80% activity compared to the wild type enzyme) [Balogun 2014]
Subunits in Trypanosoma brucei gambiense: x * 60400, calculated from amino acid sequence [Balogun 2010]; homodimer (2 * 60400, calculated from amino acid sequence) [Balogun 2013]
Molecular weight in Trypanosoma brucei gambiense: 60400 Da (x * 60400, calculated from amino acid sequence) [Balogun 2010]; 60400 Da [Balogun 2013]; 119000 Da (gel filtration) [Balogun 2013]
pH optimum in Trypanosoma brucei gambiense: 6.8 [Balogun 2013]; 5 (recombinant enzyme, the pH optima of the phosphatase and kinase activities coincide, but the kinase activity is 7fold higher and also evident over a wider range of pH values (pH 5 to 8)) [Balogun 2017]
pH range in Trypanosoma brucei gambiense: 5-7 (the enzyme shows 45-100% over a wide range of pH (5.0-7.0) at 37°C. Activity is almost zero up to pH 4.5, but declines relatively slower in the alkaline side) [Balogun 2013]; 5-8 (kinase activity) [Balogun 2017]
Temperature optimum in Trypanosoma brucei gambiense: 37 °C (recombinant enzyme, phosphatase activity) [Balogun 2017]
Temperature range in Trypanosoma brucei gambiense: 25-70 °C [Balogun 2013]
Storage in Trypanosoma brucei gambiense: 4°C, in 0.1 M sodium phosphate buffer pH 6.8 containing 10 mM MgSO4, 48 h, more than 50% loss of activity [Balogun 2013]; 4°C, in 0.1 M sodium phosphate buffer pH 6.8 containing 10 mM MgSO4, 5 mM ADP, 10 mM MgSO4 and 0.1% (v/v) glycerol, 4 weeks, no loss of activity [Balogun 2013]
Crystal structure in Trypanosoma brucei gambiense: sitting drop vapor diffusion method, using 30% (w/v) PEG 400 and 100 mM HEPES pH 7.0, at 20°C [Balogun 2010]; in complex with substrates, sitting drop vapor diffusion method, using M HEPES pH 7.5, 11% (v/v) hexane-1,6-diol, 25% (w/v) PEG400 [Balogun 2014]; purified recombinant His6-tagged enzyme in complex with pNPP, sitting drop method, mixing of 0.001 ml of 5 mg/mL TbgGK in 10 mM MgSO4, 20 mM NaCl, 0.001% glycerol and 10 mM MOPS, pH 6.8, with 0.001 ml of 11% 1,6-hexanediol, 25% PEG 400, and 0.1 M HEPES, pH 7.5, at 20°C, crystals of the TbgGK-pNPP complex are obtained by soaking TbgGK crystals in a cryoprotectant solution containing 5.5% 1,6-hexanediol, 40% PEG 400, and 0.1 M HEPES, pH 7.5, that is supplemented with 20 mM pNPP, at 20°C, for 6-14 h, X-ray diffraction structure determination and analysis, molecular replacement method using the protein structure of the TbgGK-ADP complex (PDB ID 3WXL) as a search model [Balogun 2017]
Cloning in Trypanosoma brucei gambiense: expressed in Escherichia coli JM109 (DE3 + pRARE2) cells [Balogun 2010]; expressed in Escherichia coli JM109 cells [Balogun 2013]; recombinant expression of N-terminally His6-tagged enzyme in Escherichia coli strain JM109 [Balogun 2017]
Purification in Trypanosoma brucei gambiense: Ni-NTA agarose column chromatography and Superdex 200 gel filtration [Balogun 2010]; Ni-NTA affinity resin column chromatography and gel filtration [Balogun 2013]; recombinant N-terminally His6-tagged enzyme from Escherichia coli strain JM109 by nickel affinity chromatography and gel filtration [Balogun 2017]
Names used in Trypanosoma brucei gambiense: ATP:glycerol 3-phosphotransferase [Balogun 2013]; GLPK [Balogun 2013]; TbgGK [Balogun 2017]

Protein in Cellulomonas sp.: glycerol kinase from Cellulomonas sp. is used to develop a bisensor based on flow calorimetry for quantitative analysis of glycerol during bioconversion process. Thermomeric glycerol sensor employs flow calorimeter equipped with a column packed with immobilized glycerol kinase. The glycerol kinase from Escherichia coli is able to detect glycerol in samples, but the linearity range and sensitibity are rather low and the calibration line does not pass through the origin of calibration dependence. The enzyme from Cellulomonas sp. provides a similar trend but significantly better results. The immobilized enzyme stability is excellent. The immobilized enzyme column is stored at 4°C. It can do 1 month of total operation time at 30°C with no significant loss of sensitivity. No interference with 1,3-propanediol and fermentation medium is observable. [Stefuca 2006]; D0VZG4 [Fukuda 2016]; studied in [Narwal 2017, Aggarwal 2016, Molla 2018]
Natural substrates and products in Cellulomonas sp.: ATP + glycerol -> ADP + sn-glycerol 3-phosphate [Fukuda 2016, Narwal 2017, Aggarwal 2016, Molla 2018]
Substrates and products in Cellulomonas sp.: combined assay of lipase, glycerol kinase, and glycerol-3-phosphate oxidase immobilized onto nanoparticles aggregates as part of a biosensot electrode (onto nanocomposite of ZnONPs/chitosan electrodeposited onto Pt electrode) [Aggarwal 2016]; the enzyme exhibits two-step kinetics as a function of ATP at a fixed Mg2+ concentration due to the formation of multiple Mg-ATP complexes at different Mg2+ to ATP molar ratio. The interaction of Mg2+ and ATP generates Mg-ATP complexes of various physical and chemical features in which the product composition depends on Mg2+ to ATP molar ratio among other factors such as pH, temperature, availability of other polyvalent chelating anions, as well as cations and their concentration. The Ca2+ salt of ATP is not an appropriate substrate for glycerol kinase [Molla 2018]
Metals and ions in Cellulomonas sp.: Mg2+ (required) [Fukuda 2016, Narwal 2017, Aggarwal 2016]; Mg2+ (essentially required for activity, maximum activity at the optimum Mg2+ to ATP molar ratio of [0.12-0.3]. Subsequent increase of Mg2+ to ATP molar ratio higher than the values in the optimum region suppresses the enzyme activity to a non-zero asymptotic value. The enzyme exhibits two-step kinetics as a function of ATP at a fixed Mg2+ concentration due to the formation of multiple Mg-ATP complexes at different Mg2+ to ATP molar ratio. The interaction of Mg2+ and ATP generates Mg-ATP complexes of various physical and chemical features in which the product composition depends on Mg2+ to ATP molar ratio among other factors such as pH, temperature, availability of other polyvalent chelating anions as well as cations and their concentration) [Molla 2018]
Activators (+) in Cellulomonas sp.: Polyphosphate (addition of inorganic polyphosphate (PPin) inhibits or activates glycerol kinase due to the complexation of PPin with Mg2+ that shifts Mg2+ to ATP molar ratio below or to the optimum level) [Molla 2018]
Inhibitors (-) in Cellulomonas sp.: ADP (competitive inhibition versus ATP) [Molla 2018]; AMP (competitive inhibition versus ATP) [Molla 2018]; Ca2+ (inhibition by Ca2+ due to the formation of enzymatically inactive Ca-ATP complexes. The Ca2+ salt of ATP is not an appropriate substrate for glycerol kinase. Ca2+ must be removed by ion exchange pretreatment from enzyme preparations) [Molla 2018]; Mg2+ (essentially required for activity, maximum activity at the optimum Mg2+ to ATP molar ratio of [0.12-0.3]. Subsequent increase of Mg2+ to ATP molar ratio higher than the values in the optimum region suppresses the enzyme activity to a non-zero asymptotic value) [Molla 2018]; phosphate (Pi) and sn-glycerol-3-phosphate (sn-G3P) do not inhibit glycerol kinase [Molla 2018]; Polyphosphate (addition of inorganic polyphosphate (PPin) inhibits or activates glycerol kinase due to the complexation of polyphosphate with Mg2+ that shifts Mg2+ to ATP molar ratio below or to the optimum level) [Molla 2018]
KM in Cellulomonas sp.: 0.036 mM for glycerol (wild type enzyme, at pH 7.5 and 37°C) [Fukuda 2016]; 0.049 mM for glycerol (mutant enzyme T386I/F388Y, at pH 7.5 and 37°C) [Fukuda 2016]; 0.087 mM for glycerol (mutant enzyme A344V/T386I/F388Y, at pH 7.5 and 37°C) [Fukuda 2016]; the enzyme exhibits two-step kinetics as a function of ATP at a fixed Mg2+ concentration due to the formation of multiple Mg-ATP complexes at different Mg2+ to ATP molar ratio. The active site of glycerol kinase shows different catalytic property with respect to different Mg-ATP complexes. Glycerol kinase exhibits high affinity (low Km) and less activity (low kcat) for complexes with a stoichiometric or over-stoichiometric constitution like Mg2+-ATP. On the other hand, the enzyme shows less affinity (high Km) and high activity (high kcat) for unsaturated complexes like [Mg(ATP)2]6-. Detailed kinetic analysis of glycerol kinase as a function of Mg2+ to ATP molar ratio, overview. The enzyme exhibits Michaelis-Menten kinetics. The two-step kinetic behavior of glycerol kinase as function of ATP at a fixed Mg2+ concentration can rather be explained due to the various Mg-ATP complexes formed at different Mg2+/ATP molar ratios that bind to the active site. In consequence, different Km and kcat values are determined with respect to the different Mg-ATP complexes [Molla 2018]; 0.012 mM for glycerol (pH 8.5, 30°C) [Molla 2018]; 0.09 mM for ATP (ATP at 21 mM Mg2+, pH 8.5, 30°C) [Molla 2018]; 0.12 mM for ATP (ATP at 10.5 mM Mg2+, pH 8.5, 30°C) [Molla 2018]; 0.28 mM for ATP (ATP at 1.5 mM Mg2+, pH 8.5, 30°C) [Molla 2018]; 1.7 mM for ATP (ATP at 10.5 mM Mg2+, pH 8.5, 30°C) [Molla 2018]; 1.7 mM for ATP (ATP at 21 mM Mg2+, pH 8.5, 30°C) [Molla 2018]; 2.061 mM for ATP (Mg2+/ATP molar ratio constant at 0.3, pH 8.5, 30°C) [Molla 2018]
kcat in Cellulomonas sp.: 2500 s-1 for glycerol (mutant enzyme A344V/T386I/F388Y, at pH 7.5 and 37°C) [Fukuda 2016]; 2600 s-1 for glycerol (mutant enzyme T386I/F388Y, at pH 7.5 and 37°C) [Fukuda 2016]; 4900 s-1 for glycerol (wild type enzyme, at pH 7.5 and 37°C) [Fukuda 2016]
kcat/KM in Cellulomonas sp.: 29000 mM-1 s-1 for glycerol (mutant enzyme A344V/T386I/F388Y, at pH 7.5 and 37°C) [Fukuda 2016]; 53000 mM-1 s-1 for glycerol (mutant enzyme T386I/F388Y, at pH 7.5 and 37°C) [Fukuda 2016]; 136000 mM-1 s-1 for glycerol (wild type enzyme, at pH 7.5 and 37°C) [Fukuda 2016]
Specific activity in Cellulomonas sp.: 25-75 µmol/min/mg (purified enzyme, pH 9.8, 25°C) [Narwal 2017, Aggarwal 2016]
Function in Cellulomonas sp.: metabolism (lipase, glycerol kinase, and glycerol-3-phosphate oxidase are required for lipid analysis in a cascade reaction) [Aggarwal 2016]; detailed kinetic analysis of glycerol kinase as a function of Mg2+ to ATP molar ratio, and multinuclear NMR study of the Mg-ATP complex formation is described in order to elucidate the effect of Mg2+ in modifying the physical and chemical features of ATP, and mechanistic elucidation of the effect of Mg-ATP interaction on the catalytic properties of glycerol kinase, overview [Molla 2018]
Source tissue in Cellulomonas sp.: commercial preparation [Narwal 2017, Aggarwal 2016, Molla 2018]
Variants in Cellulomonas sp.: A344V (the mutant shows a higher melting temperature than the wild type enzyme) [Fukuda 2016]; A344V/T386I/F388Y (the mutant with decreased catalytic efficiency shows a higher melting temperature than the wild type enzyme) [Fukuda 2016]; C292A (the mutant shows a lower melting temperature than the wild type enzyme) [Fukuda 2016]; L274M (the mutant shows a higher melting temperature than the wild type enzyme) [Fukuda 2016]; L274M/T386I/F388Y (the mutant shows a higher melting temperature than the wild type enzyme) [Fukuda 2016]; Q50E/T386I/F388Y (the mutant shows a higher melting temperature than the wild type enzyme) [Fukuda 2016]; T386I (the mutant shows a higher melting temperature than the wild type enzyme) [Fukuda 2016]; T386I/F388Y (the mutant with decreased catalytic efficiency shows a 9°C higher melting temperature than the wild type enzyme) [Fukuda 2016]; co-immobilization of nanoparticles of lipase, glycerol kinase and glycerol 3-phosphate oxidase onto pencil graphite electrode, function as improved amperometric triglyceride biosensor. An improved amperometric triglyceride (TG) biosensor is fabricated using lipaseNPs/GKNPs/GPONPs/PG electrode as the working electrode, Ag/AgCl as the standard electrode and Pt wire as auxiliary electrode. The biosensor shows optimum response within 2.5 s at pH 7.0 and temperature of 35°C. The biosensor measures current due to electrons generated at 0.1 V against Ag/AgCl, from H2O2, which is produced from triolein by co-immobilized enzyme nanoparticles (ENPs). The biosensor is evaluated and employed for determination of triglyceride in the serum of apparently healthy subject and persons suffering from hypertriglyceridemia. The biosensor loses 20% of its initial activity after continued uses over a period of 240 days, while being stored at 4°C. Construction of the biosensor, evaluation, and optimization, overview [Narwal 2017]; rational design of nanoparticle platforms for cutting-the-fat, covalent immobilization of lipase, glycerol kinase, and glycerol-3-phosphate oxidase on metal nanoparticles. Co-immobilization of enzymes onto nanoparticles aggregates is expected to produce faster kinetics than their individual immobilizations on separate matrices. The combined activities of co-immobilized enzymes are tested amperometrically, and these composite nanobiocatalysts show optimum activity within 4-5 s, at pH 6.5-7.5 and 35°C, when polarized at a potential between 0.1 and 0.4 V. Co-immobilized enzymes show excellent linearity within 50-700 mg/dl of the lipid with detection limit of 20 mg/dl for triolein. The half life of co-immobilized enzymes is 7 months, when stored dry at 4°C, which is very convenient for practical applications. Co-immobilized biocatalysts measured triglycerides (TGs) in the sera of apparently healthy persons and persons suffering from hypertriglyceridemia, which is recognized as a leading cause for heart disease. The measurement of serum TG by co-immobilized enzymes is unaffected by the presence of a number of serum substances, tested as potential interferences. Attachment of enzymes onto an insoluble support not only provides their reusability but also realizes the extra stabilization rendered by the multipoint covalent attachment or multisubunit binding of the enzymes on solid supports. Use of rationally designed nanoscaffolds for enzyme binding, method development, evaluation, and optimization, overview [Aggarwal 2016]
Molecular weight in Cellulomonas sp.: 128000 Da (gel filtration) [Narwal 2017, Aggarwal 2016]
pH optimum in Cellulomonas sp.: 7 (enzyme in biosensor on graphite electrode) [Narwal 2017, Aggarwal 2016]; 8.5 (assay at) [Molla 2018]
Temperature optimum in Cellulomonas sp.: 35 °C (enzyme in biosensor on graphite electrode) [Narwal 2017, Aggarwal 2016]; 30 °C (assay at) [Molla 2018]
Thermal stability in Cellulomonas sp.: 53-60 °C (the melting temperature is 53°C, and the half-life at 60°C is 4 min) [Fukuda 2016]
Names used in Cellulomonas sp.: ATP: glycerol-3-phosphotransferase [Stefuca 2006]; GK [Stefuca 2006]; ATP: glycerol 3-phosphotransferase [Fukuda 2016]

Protein in Thermococcus kodakarensis: studied in [Koga 1998, Katsumi 2007a, Restiawaty 2012]; glpK (O93623) [Katsumi 2007b, Hokao 2020]
Natural substrates and products in Thermococcus kodakarensis: ATP + glycerol -> ADP + sn-glycerol 3-phosphate [Hokao 2020]
Substrates and products in Thermococcus kodakarensis: ATP + glycerol -> ADP + sn-glycerol 3-phosphate (weak: GTP, CTP, UTP, ITP) [Koga 1998]; ATP + glycerol -> ADP + sn-glycerol 3-phosphate [Restiawaty 2012]; hexameric glycerol kinase (GK) from the hyperthermophilic archaeon Thermococcus kodakarensis KOD1 (Tk-GK) is identified as the substrate-binding form of the enzyme [Hokao 2020]
Cofactors in Thermococcus kodakarensis: ATP [Restiawaty 2012]
Metals and ions in Thermococcus kodakarensis: Co2+ (best effect, may be replaced by Zn2+) [Koga 1998]; Zn2+ (can substitute for Co2+) [Koga 1998]; Mg2+ (required) [Restiawaty 2012, Hokao 2020]
KM in Thermococcus kodakarensis: 0.015 mM for ATP (pH 8.0, 80°C) [Koga 1998]; 0.111 mM for glycerol (pH 8.0, 80°C) [Koga 1998]; Michaelis-Menten kinetics, Tk-GK shows no negative cooperativity for ATP binding, the hexamer formation maintains a high ATP binding affinity [Hokao 2020]; 0.0597 mM for ATP (pH 7.5, 37°C, recombinant wild-type enzyme) [Hokao 2020]; 0.664 mM for ATP (pH 7.5, 37°C, recombinant enzyme mutant K271E) [Hokao 2020]
kcat in Thermococcus kodakarensis: 4.02 s-1 for ATP (pH 7.5, 37°C, recombinant wild-type enzyme) [Hokao 2020]; 6.74 s-1 for ATP (pH 7.5, 37°C, recombinant enzyme mutant K271E) [Hokao 2020]
kcat/KM in Thermococcus kodakarensis: 10.15 mM-1 s-1 for ATP (pH 7.5, 37°C, recombinant enzyme mutant K271E) [Hokao 2020]; 67.34 mM-1 s-1 for ATP (pH 7.5, 37°C, recombinant wild-type enzyme) [Hokao 2020]
Specific activity in Thermococcus kodakarensis: 2 µmol/min/mg (at pH 7.0 and 70°C) [Restiawaty 2012]
Function in Thermococcus kodakarensis: evolution (glycerol kinase is a member of the ATPase superfamily, which includes hexokinase, actin, and heat shock protein. These share a common betabetabetaalphabetaalphabetaalpha folding motif and markedly change conformation upon substrate binding because of interdomain motion) [Hokao 2020]; metabolism (glycerol kinase (GK) is a key enzyme of glycerol metabolism. It participates in glycolysis and lipid membrane biosynthesis) [Hokao 2020]; physiological function (glycerol kinase (GK) catalyzes the Mg/ATP-dependent phosphorylation of glycerol to produce glycerol-3-phosphate which is an important metabolic intermediate in glycolysis. In the absence of glycerol, Tk-GK was a dimer in solution. In the presence of its glycerol substrate, it becomes a hexamer consisting of three symmetrical dimers about the threefold axis. Through glycerol binding, all Tk-GK molecules in the hexamer are in closed form as a result of domain-motion. The closed form of Tk-GK has 10fold higher ATP affinity than the open form of enzyme Tk-GK. The hexamer structure stabilizes the closed conformation and enhances ATP binding affinity when the glycerol kinase is bound to glycerol) [Hokao 2020]
Variants in Thermococcus kodakarensis: K271E (site-directed mutagenesis, the mutation disrupts the hexamer formation interface) [Hokao 2020]
Subunits in Thermococcus kodakarensis: dimer (2 * 56000, SDS-PAGE, deduced from gene sequence) [Koga 1998]; dimer (Tk-GK is a dimer in solution in absence of glycerol) [Hokao 2020]; hexamer (Tk-GK has a hexameric form with a threefold axis in the crystal lattice) [Hokao 2020]; in the absence of glycerol, Tk-GK is a dimer in solution. In the presence of its glycerol substrate, it becomes a hexamer consisting of three symmetrical dimers about the threefold axis. Through glycerol binding, all Tk-GK molecules in the hexamer are in closed form as a result of domain-motion. The closed form of Tk-GK has 10fold higher ATP affinity than the open form of Tk-GK. The hexamer structure stabilizes the closed conformation and enhances ATP binding affinity when the glycerol kinase is bound to glycerol [Hokao 2020]
Molecular weight in Thermococcus kodakarensis: 56000 Da (2 * 56000, SDS-PAGE, deduced from gene sequence) [Koga 1998]; 56000 SDS-PAGE [Katsumi 2007a]; 97400-101300 Da (recombinant dimeric enzyme mutant K271E, gel filtration) [Hokao 2020]; 98500 Da (recombinant dimeric wild-type enzyme, gel filtration) [Hokao 2020]; 316000 Da (recombinant hexameric wild-type enzyme, gel filtration) [Hokao 2020]
pH optimum in Thermococcus kodakarensis: 8 [Koga 1998]; 7.5 (assay at) [Hokao 2020]
Temperature optimum in Thermococcus kodakarensis: 80 °C [Koga 1998]; 37 °C (assay at) [Hokao 2020]
Thermal stability in Thermococcus kodakarensis: 100 °C (30 min, loss of 50% of activity) [Koga 1998]; 70 °C (when the enzyme fused with either polyphosphate kinase of Thermus thermophilus HB27 or an Escherichia coli membrane-intrinsic protein YedZ is incubated at 70°C for 2 h, more than 80% of enzyme activity is retained in the heated Escherichia coli cells) [Restiawaty 2012]; 108 °C (the melting temperatures (Tm) of wild-type Tk-GK and enzyme mutant K271E are 107.8°C and 108.1°C, respectively, for the major transition) [Hokao 2020]
Crystal structure in Thermococcus kodakarensis: using sitting-drop vapour-diffusion method at 293 K. Native Tk-glycerol kinase crystals appear after a few days using Wizard I solution No. 25 (0.1 M Tris pH 8.5, 0.2 M MgCl2, 30% PEG 400). Diffraction spots sufficient for structural determination at high resolution are not obtained when a crystal of Tk-glycerol kinase is mounted on a CryoLoop without cryoprotectant, diffraction patterns of the crystal are improved by using Paratone-N as cryoprotectant. Native X-ray diffraction data are collected to 2.4 A resolution using synchrotron radiation at station BL44XU of SPring-8. The crystals belong to the rhombohedral space group R3, with unit-cell parameters a = b = 217.48, c = 66.48 A. Assuming the presence of two molecules in the asymmetric unit, the VM value is 2.7 A3Da-1 and the solvent content is 54.1%. [Katsumi 2007a]; crystals are grown at 20°C by the sitting-drop vapour diffusion method. Native X-ray diffraction data are collected to 2.4 A resolution using synchrotron radiation at station BL44XU of SPring-8. The crystal belongs to the rhombohedral space group R3, with unit-cell parameters a = b = 217.48, c = 66.48 A. The protein is also cocrystallized with substrates and diffraction data are collected to 2.7 A resolution [Katsumi 2007b]; purified recombinant wild-type enzyme in complex with glycerol and AMPPCP, and enzyme mutant K271E free or in complex with glycerol, sitting drop vapor diffusion method, 4-5 mg/ml protein in 5 mM Tris-HCl, pH 7.5, with or without 5 mM glycerol, and 5 mM AMPPCP, is mixed with 0.1 M HEPES, pH 8.0, containing 15% w/v PEG 1000 and 200 mM calcium acetate, 20°C, X-ray diffraction structure determination and analysis at 2.3-3.1 A resolution, molecular replacement using the structure of Tk-GK (PDB ID 2ZF5) as template, modelling [Hokao 2020]
Cloning in Thermococcus kodakarensis: overproduced in Escherichia coli BL21 (DE3) [Katsumi 2007a]; expressed in Escherichia coli Rosetta2 (DE3) pLysS cells [Restiawaty 2012]; recombinant overexpression of wild-type and mutant enzymes in Escherichia coli strain BL21(DE3) [Hokao 2020]
Purification in Thermococcus kodakarensis: HiTrapQ HP column, Bio-Scale CHT20-I column, all purification procedures are carried out at 277 K. [Katsumi 2007a]; recombinant wild-type and mutant enzymes from Escherichia coli strain BL21(DE3) by heat treatment at 90°C for 30 min, followed by ammonium sulfate fractionation, dialysis, and nickel affinity chromatography, then hydroxy apatite chromatography, gel ifltration, and again dialysis [Hokao 2020]
Names used in Thermococcus kodakarensis: GK glycerol kinase [Katsumi 2007a]; Tk-GK [Hokao 2020]
Organism in Thermococcus kodakarensis: hyperthermophilic archaeon [Katsumi 2007a]

References:
[Thorner 1973a] Thorner, J.W.; Paulus, H. Glycerol and glycerate kinases (1973), The Enzymes,3rd ed. (Boyer,P. D. ,ed. ), 8, 487-508.
[Koga 1998] Koga, Y.; Morikawa, M.; Haruki, M.; Nakamura, H.; Imanaka, T.; Kanaya, S. Thermostable glycerol kinase from a hyperthermophilic archaeon: gene cloning and characterization of the recombinant enzyme (1998), Protein Eng., 11, 1219-1227.
[Ohira 2005] Ohira, R.H.; Dipple, K.M.; Zhang, Y.H.; McCabe, E.R. Human and murine glycerol kinase: influence of exon 18 alternative splicing on function (2005), Biochem. Biophys. Res. Commun., 331, 239-246.
[Sjarif 2004] Sjarif, D.R.; Hellerud, C.; van Amstel, J.K.; Kleijer, W.J.; Sperl, W.; Lacombe, D.; Sass, J.O.; Beemer, F.A.; Duran, M.; Poll-The, B.T. Glycerol kinase deficiency: residual activity explained by reduced transcription and enzyme conformation (2004), Eur. J. Hum. Genet., 12, 424-432.
[Wibmer 2005] Wibmer, T.; Otto, J.; Parhofer, K.G.; Otto, C. Novel mutation (Gly280Ala) in the ATP-binding domain of glycerol kinase causes severe hyperglycerolemia (2005), Exp. Clin. Endocrinol. Diabetes, 113, 396-403.
[Katsumi 2007a] Katsumi, R.; Koga, Y.; You, D.J.; Matsumura, H.; Takano, K.; Kanaya, S. Crystallization and preliminary x-ray diffraction study of glycerol kinase from the hyperthermophilic archaeon Thermococcus kodakaraensis (2007), Acta Crystallogr. Sect. F, F63, 126-129.
[Stefuca 2006] Stefuca, V.; Vostiar, I.; Sefcovicova, J.; Katrlik, J.; Mastihuba, V.; Greifova, M.; Gemeiner, P. Development of enzyme flow calorimeter system for monitoring of microbial glycerol conversion (2006), Appl. Microbiol. Biotechnol., 72, 1170-1175.
[Katsumi 2007b] Katsumi, R.; Koga, Y.; You, D.J.; Matsumura, H.; Takano, K.; Kanaya, S. Crystallization and preliminary X-ray diffraction study of glycerol kinase from the hyperthermophilic archaeon Thermococcus kodakaraensis (2007), Acta Crystallogr. Sect. F, 63, 126-129.
[Walmsley 2008] Walmsley, T.A.; Potter, H.C.; George, P.M.; Florkowski, C.M. Pseudo-hypertriglyceridaemia: a measurement artefact due to glycerol kinase deficiency (2008), Postgrad. Med. J., 84, 552-554.
[Balogun 2010] Balogun, E.O.; Inaoka, D.K.; Kido, Y.; Shiba, T.; Nara, T.; Aoki, T.; Honma, T.; Tanaka, A.; Inoue, M.; Matsuoka, S.; Michels, P.A.; Harada, S.; Kita, K. Overproduction, purification, crystallization and preliminary X-ray diffraction analysis of Trypanosoma brucei gambiense glycerol kinase (2010), Acta Crystallogr. Sect. F, 66, 304-308.
[Restiawaty 2012] Restiawaty, E.; Honda, K.; Okano, K.; Hirota, R.; Omasa, T.; Kuroda, A.; Ohtake, H. Construction of membrane-anchoring fusion protein of Thermococcus kodakaraensis glycerol kinase and its application to repetitive batchwise reactions (2012), J. Biosci. Bioeng., 113, 521-525.
[Sriram 2010] Sriram, G.; Parr, L.S.; Rahib, L.; Liao, J.C.; Dipple, K.M. Moonlighting function of glycerol kinase causes systems-level changes in rat hepatoma cells (2010), Metab. Eng., 12, 332-340.
[Balogun 2013] Balogun, E.O.; Inaoka, D.K.; Shiba, T.; Kido, Y.; Nara, T.; Aoki, T.; Honma, T.; Tanaka, A.; Inoue, M.; Matsuoka, S.; Michels, P.A.; Harada, S.; Kita, K. Biochemical characterization of highly active Trypanosoma brucei gambiense glycerol kinase, a promising drug target (2013), J. Biochem., 154, 77-84.
[Fukuda 2016] Fukuda, Y.; Abe, A.; Tamura, T.; Kishimoto, T.; Sogabe, A.; Akanuma, S.; Yokobori, S.; Yamagishi, A.; Imada, K.; Inagaki, K. Epistasis effects of multiple ancestral-consensus amino acid substitutions on the thermal stability of glycerol kinase from Cellulomonas sp. NT3060 (2016), J. Biosci. Bioeng., 121, 497-502.
[Balogun 2014] Balogun, E.O.; Inaoka, D.K.; Shiba, T.; Kido, Y.; Tsuge, C.; Nara, T.; Aoki, T.; Honma, T.; Tanaka, A.; Inoue, M.; Matsuoka, S.; Michels, P.A.; Kita, K.; Harada, S. Molecular basis for the reverse reaction of African human trypanosomes glycerol kinase (2014), Mol. Microbiol., 94, 1315-1329.
[Balogun 2017] Balogun, E.O.; Inaoka, D.K.; Shiba, T.; Tokuoka, S.M.; Tokumasu, F.; Sakamoto, K.; Kido, Y.; Michels, P.A.M.; Watanabe, Y.I.; Harada, S.; Kita, K. Glycerol kinase of African trypanosomes possesses an intrinsic phosphatase activity (2017), Biochim. Biophys. Acta, 1861, 2830-2842 .
[Narwal 2017] Narwal, V.; Pundir, C.S. An improved amperometric triglyceride biosensor based on co-immobilization of nanoparticles of lipase, glycerol kinase and glycerol 3-phosphate oxidase onto pencil graphite electrode (2017), Enzyme Microb. Technol., 100, 11-16 .
[Miao 2019] Miao, L.; Yang, Y.; Liu, Y.; Lai, L.; Wang, L.; Zhan, Y.; Yin, R.; Yu, M.; Li, C.; Yang, X.; Ge, C. Glycerol kinase interacts with nuclear receptor NR4A1 and regulates glucose metabolism in the liver (2019), FASEB J., 33, 6736-6747 .
[Hokao 2020] Hokao, R.; Matsumura, H.; Katsumi, R.; Angkawidjaja, C.; Takano, K.; Kanaya, S.; Koga, Y. Affinity shift of ATP upon glycerol binding to a glycerol kinase from the hyperthermophilic archaeon Thermococcus kodakarensis KOD1 (2020), J. Biosci. Bioeng., 129, 657-663 .
[Zhou 2019] Zhou, J.; Qu, G.; Zhang, G.; Wu, Z.; Liu, J.; Yang, D.; Li, J.; Chang, M.; Zeng, H.; Hu, J.; Fang, T.; Song, Y.; Bai, C. Glycerol kinase 5 confers gefitinib resistance through SREBP1/SCD1 signaling pathway (2019), J. Exp. Clin. Cancer Res., 38, 96 .
[Aggarwal 2016] Aggarwal, V.; Pundir, C.S. Rational design of nanoparticle platforms for cutting-the-fat covalent immobilization of lipase, glycerol kinase, and glycerol-3-phosphate oxidase on metal nanoparticles (2016), Methods Enzymol., 571, 197-223 .
[Molla 2018] Molla, G.; Himmelspach, A.; Wohlgemuth, R.; Haupt, E.; Liese, A. Mechanistic and kinetics elucidation of Mg2+/ATP molar ratio effect on glycerol kinase (2018), Mol. Catal., 445, 36-42 .